Pathway figure: Glucose and stress metabolism
Paper: Effects of Pulsed Electromagnetic Field Treatment on Skeletal Muscle Tissue Recovery in a Rat Model of Collagenase-Induced Tendinopathy: Results from a Proteome Analysis. Enrica Torretta, et al. Int J Mol Sci. 2024 Aug;25(16). PMC11354614, F2
Candidate Homo sapiens genes, from OCR of the figure and alias matching: AGL, GYS1, PYGM, PGM1, GPI, PFKM, ALDOA, GAPDH, TPI1, PGK1, PGAM2, ENO1, ENO3, PKM, LDHA, LDHB, HSPA8, HSPB1, HSPB6, HSP90AB1, PRDX3, PRDX5, CA6, CA3, CA12, CA9, CA8, CA4, CA10, CA13, CA7, CA11, CA14, CRYAB, HSPE1, TRIM72, ANXA6, ANXA7, ANXA13, ANXA11, ANXA8, ANXA10, ANXA9, SOD1, SOD2, PARK7, GLO1, DDT, GPX1, MPST, NNT, USP5, CAND2

Caption: Glucose and stress metabolism. (A) Summary of changed metabolic enzymes in glucose metabolism in muscles attached to inflamed tendons, both without (COL) and with PEMF treatment (PEMF). (B) Heatmap illustrating the expression profile of significantly increased (in red) or decreased (in green) enzymes (ANOVA and Tukey’s test, p-value < 0.05) involved in glucose metabolism and stress response pathways. The graphical illustration was generated using BioRender (version 4)
